glycyllysine
organism not stated, Comparative Toxicogenomics Database, MeSH C035809

Effects on cell and tissue processes:
- [glycyllysine analog binds to Pimelic Acids analog] which results in increased endothelial tube morphogenesis, in Human Umbilical Vein Endothelial Cells (PMID 27618287)
- [N-(2-carboxyethyl)pyrrole results in increased peptidyl-lysine modification] results in increased abundance of [glycyllysine analog binds to N-(2-carboxyethyl)pyrrole] (PMID 27618287)
- [Pimelic Acids analog results in increased peptidyl-lysine modification] results in increased abundance of [glycyllysine analog binds to Pimelic Acids analog] (PMID 27618287)
